The impact of CFTR dysfunction in HLMVEC on oxidative stress, inflammation and angiogenesis
Cystic Fibrosis Transmembrane Conductance Regulator (CFTR) in Human Lung Microvascular Endothelial Cells Controls Oxidative Stress, Reactive Oxygen-Mediated Cell Signaling and Inflammatory Responses. Maha Khalaf, et al. Front Physiol. 2020;11:879. PMC7403513, F11

Schematic of the impact of CFTR dysfunction in HLMVEC on oxidative stress, inflammation and angiogenesis. Specific pharmacological inhibition of endothelial CFTR activity is associated with an increase in intracellular ROS (5 min) and hydrogen peroxide (30 min), an increase in phosphorylation of c-jun and activation of AP-1 (30 min) leading to transcription of IL-8 (16–24 h). These responses are inhibited by the antioxidant NAC and the EGFR inhibitor AG1478, indicating a role for EGFR-mediated ROS/H2O2 generation in the induction of IL-8 synthesis. The increase in ROS/H2O2 is associated with increased VEGF and SOD2 expression which serve to sustain high levels of intracellular hydrogen peroxide, via effects on VEGFR and superoxide dismutation, respectively. Under these conditions Nrf2, the master regulator of oxidative stress, is significantly depleted, which is proposed to occur via prolonged exposure to high levels of H2O2, activation of GSK-3β and labeling of Nrf2 for β-TrCP recognition, ubiquitination and degradation. The suppression of Nrf2 levels to below normal will further sensitize endothelial cells to oxidative stress by reducing expression of antioxidant genes. Dotted lines indicate proposed pathways. T indicates inhibition of a pathway.

Candidate Homo sapiens genes, from OCR of the figure and alias matching: CFTR, EGFR, SOD2
